glutamine metabolism

Organism: Plasmodium falciparum 3D7
Source: Malaria Parasite Metabolic Pathways (MPMP)

Category: Biochemistry > Amino acid metabolism

Proteins in the map:
- PF3D7_0309500: asparagine synthetase [glutamine-hydrolyzing], putative
- PF3D7_0922600: glutamine synthetase, putative
